Receptor: ABCC3
Organism: Homo sapiens
Protein name: ATP-binding cassette sub-family C member 3

Ligands in cell-cell communication lists:
Cholic acid: listed by MetaLinksDB; metabolite activation; score 909
Cortisol: listed by MetaLinksDB; metabolite activation; score 700
Deoxycholic acid: listed by MetaLinksDB; metabolite activation; score 700
Dexamethasone: listed by MetaLinksDB; metabolite activation; score 700
Lithocholic acid: listed by MetaLinksDB; metabolite activation; score 725
Mifepristone: listed by MetaLinksDB; metabolite activation; score 727
Prednisone: listed by MetaLinksDB; metabolite activation; score 725